Source: MetaCyc pathway diagram

Processes:
1. O2 + NADH + nitrobenzene => nitrite + NAD+ + catechol
   catalysed by: nitroarene dioxygenase complex (nitroarene dioxygenase complex oxygenase component α subunit, nitroarene dioxygenase complex ferredoxin component, nitroarene dioxygenase complex oxygenase component β subunit, nitroarene dioxygenase complex ferredoxin reductase component); nitroarene dioxygenase complex (nitroarene dioxygenase ferredoxin reductase component, nitroarene dioxygenase oxygenase β subunit, nitroarene dioxygenase oxygenase α subunit, nitroarene dioxygenase ferredoxin component)

This is the pathway nitrobenzene degradation II

Identifier: PWY-5640
